Pathway figure: mRNA Translation Is Dynamically Regulated to Instruct Stem Cell Fate
Paper: mRNA Translation Is Dynamically Regulated to Instruct Stem Cell Fate. Ruoxu Wang, et al. Front Mol Biosci. 2022;9:863885. PMC9008482, F2
Text mining of the figure suggests these Homo sapiens genes: LARP1, MTOR, EIF2A, EIF4E, ELF3, ELF2

Caption: Global mechanisms of translation regulation and their roles in stem cell maintenance. (1) mTOR activity increases global translation through its effectors 4E-BP and S6K and promotes cap-dependent translation. In addition, mTOR increases the translation of TOP mRNAs, which include most components of the translation machinery including translation initiation factors (eIFs), translation elongation factors (eEFs), and ribosomal proteins (RPs). Increased mTOR signaling leads to the activation of HSCs, NSCs, and MuSCs from quiescence and induces differentiation of ESCs, HSCs, and NSCs (green boxes). (2) The integrated stress response (ISR) pathway promotes eIF2ɑ phosphorylation, which reduces eIF2ɑ association with Met-tRNAiMet and impairs global translation. P-eIF2ɑ prevents MuSC activation from quiescence (purple box). (3) Ribosomes are assembled in the nucleolus. Decreasing the rate of ribosome biogenesis results in ESC differentiation (blue box).
